Text mining of the figure suggests these Homo sapiens genes: C5, C3

Caption: (+) the corresponding gene is present in C. elegans and D. melanogaster, according to our exploration. (−) the corresponding gene is absent. (?) not convincing evidence for the presence of the ortholog.
Paper: Preservation of Genes Involved in Sterol Metabolism in Cholesterol Auxotrophs: Facts and Hypotheses. Giovanna Vinci, et al. PLoS One. 2008;3(8):e2883. PMC2478713, F1
Pathway figure: Preservation of Genes Involved in Sterol Metabolism in Cholesterol Auxotrophs: Facts and Hypotheses
